Influence of MAP on TLR9 signaling
Peptide Arrays for Kinome Analysis of Livestock Species. Joanna Daigle, et al. Front Vet Sci. 2014;1:4. PMC4668848, Figure 2

Influence of MAP on TLR9 signaling. TLR9 signaling in (A) uninfected and (B) MAP-infected bovine monocytes as determined by kinome analysis. Peptides with increased phosphorylation in a treatment are shown in red, those with decreased phosphorylation are shown in green, and those with no significant change are shown in blue. While canonical TLR9 signaling through IRAK4 and TRAF4 was observed in control monocytes, those pathways were shut down during MAP infection. TLR9 signaling was maintained, however, through an alternative pathway via Pyk2.

Text mining of the figure suggests these Homo sapiens genes: TLR9, MYD88, TRAF3, IRAK4, IRAK1, TRAF6, IRAK2, FADD, IRF3, SRC, PAK1
